RHEA:88419: heptanoyl-CoA + L-phenylalanine = N-(heptanoyl)-L-phenylalanine + CoA + H(+)

Left side:
- heptanoyl-CoA [heptanoyl-CoA(4−)]: CHEBI:78811; formula C28H44N7O17P3S, charge -4; SMILES CCCCCCC(=O)SCCNC(=O)CCNC(=O)[C@H](O)C(C)(C)COP(=O)([O-])OP(=O)([O-])OC[C@H]1O[C@@H](n2cnc3c(N)ncnc32)[C@H](O)[C@@H]1OP(=O)([O-])[O-]
- L-phenylalanine [L-phenylalanine zwitterion]: CHEBI:58095; formula C9H11NO2, charge 0; SMILES [NH3+][C@@H](Cc1ccccc1)C(=O)[O-]
Right side:
- N-(heptanoyl)-L-phenylalanine [N-(heptanoyl)-L-phenylalanine(1-)]: CHEBI:747642; formula C16H22NO3, charge -1
- CoA [coenzyme A(4−)]: CHEBI:57287; formula C21H32N7O16P3S, charge -4; SMILES CC(C)(COP(=O)([O-])OP(=O)([O-])OC[C@H]1O[C@@H](n2cnc3c(N)ncnc32)[C@H](O)[C@@H]1OP(=O)([O-])[O-])[C@@H](O)C(=O)NCCC(=O)NCCS
- H(+) [hydron]: CHEBI:15378; formula H, charge 1; SMILES [H+]
Status: approved, chemically balanced.
Specific form of: a fatty acyl-CoA + L-phenylalanine = an N-acyl-L-phenylalanine + CoA + H(+) (RHEA:88239)

Literature: PMID:34099916
